Intracellular Bacteria Interfere with Dendritic Cell Functions: Role of the Type I Interferon Pathway
Intracellular Bacteria Interfere with Dendritic Cell Functions: Role of the Type I Interferon Pathway. Laurent Gorvel, et al. PLoS One. 2014;9(6):e99420. PMC4051653, F4

The KEGG pathway hsa05164 of influenza response was modified to represent the type I IFN response. The genes depicted on this pathway are colored according to the modulation induced by E. coli LPS (A), O. tsutsugamushi (B), C. burnetii (C) or B. abortus (D).

Candidate Homo sapiens genes, from OCR of the figure and alias matching: STAT6, STAT5A, STAT5B, STAT2, IRF6, APP, STAT3, STAT1, STAT4
